Organism: Escherichia coli (strain K12)

Member: 4-hydroxybenzoate octaprenyltransferase, gene ubiA (b4040), UniProt P0AGK1, EC 2.5.1.39
  all-trans-octaprenyl diphosphate + 4-hydroxybenzoate = 4-hydroxy-3-(all-trans-octaprenyl)benzoate + diphosphate [RHEA:27782] PMID:4552989
  Cofactors: Mg(2+)
  Regulation: The reaction is stimulated by 0.01% CHAPS, but strongly inhibited by sodiumdeoxycholate, Tween 80 and Triton X-100.
  Location: Cell inner membrane; Multi-pass membrane protein
  Evidence for the pathway: experimental (PMID:4552989)
Member: Chorismate pyruvate-lyase, gene ubiC (b4039), UniProt P26602, EC 4.1.3.40
  chorismate = 4-hydroxybenzoate + pyruvate [RHEA:16505] PMID:11825618, PMID:8012607
  Regulation: Inhibited by 4-hydroxybenzoate, vanillate, 4-hydroxybenzaldehyde and 3-carboxymethylaminomethyl-4-hydroxybenzoic acid.
  Location: Cytoplasm
  Function: Removes the pyruvyl group from chorismate, with concomitant aromatization of the ring, to provide 4-hydroxybenzoate (4HB) for the ubiquinone pathway.
Member: 3-octaprenyl-4-hydroxybenzoate carboxy-lyase, gene ubiD (b3843), UniProt P0AAB4, EC 4.1.1.98
  a 4-hydroxy-3-(all-trans-polyprenyl)benzoate + H(+) = a 2-(all-trans-polyprenyl)phenol + CO2 [RHEA:41680] PMID:782527
  Cofactors: prenylated FMN, Mn(2+)
  Regulation: Requires phospholipid, a metal ion, dithiothreitol and at least one other so far unidentified soluble cofactor for maximal activity. Inhibited by EDTA.
  Location: Cell membrane; Peripheral membrane protein
  Evidence for the pathway: experimental (PMID:782527)
Member: Ubiquinone/menaquinone biosynthesis C-methyltransferase UbiE, gene ubiE (b3833), UniProt P0A887, EC 2.1.1.163, 2.1.1.201
  a 2-demethylmenaquinol + S-adenosyl-L-methionine = a menaquinol + S-adenosyl-L-homocysteine + H(+) [RHEA:42640] PMID:9045837
  a 2-methoxy-6-(all-trans-polyprenyl)benzene-1,4-diol + S-adenosyl-L-methionine = a 5-methoxy-2-methyl-3-(all-trans-polyprenyl)benzene-1,4-diol + S-adenosyl-L-homocysteine + H(+) [RHEA:28286] PMID:9045837
  Location: Cytoplasm
  Function: Methyltransferase required for the conversion of demethylmenaquinol (DMKH2) to menaquinol (MKH2) and the conversion of 2-polyprenyl-6-methoxy-1,4-benzoquinol (DDMQH2) to 2-polyprenyl-3-methyl-6-methoxy-1,4-benzoquinol (DMQH2) (PubMed:9045837). In vitro, can use demethylphylloquinol, an intermediate in the biosynthesis of phylloquinone (vitamin K1) in plants and cyanobacteria (PubMed:26023160).
  Evidence for the pathway: experimental (PMID:9045837)
Member: 3-demethoxyubiquinol 3-hydroxylase, gene ubiF (b0662), UniProt P75728, EC 1.14.99.60
  a 5-methoxy-2-methyl-3-(all-trans-polyprenyl)benzene-1,4-diol + AH2 + O2 = a 3-demethylubiquinol + A + H2O [RHEA:50908] PMID:10802164
  Cofactors: FAD
  Location: Cytoplasm
  Evidence for the pathway: experimental (PMID:10802164)
Member: Ubiquinone biosynthesis O-methyltransferase, gene ubiG (b2232), UniProt P17993, EC 2.1.1.222, 2.1.1.64
  a 3-demethylubiquinol + S-adenosyl-L-methionine = a ubiquinol + S-adenosyl-L-homocysteine + H(+) [RHEA:44380] PMID:10419476
  a 3-(all-trans-polyprenyl)benzene-1,2-diol + S-adenosyl-L-methionine = a 2-methoxy-6-(all-trans-polyprenyl)phenol + S-adenosyl-L-homocysteine + H(+) [RHEA:31411] PMID:10419476
  Location: Cytoplasm
  Evidence for the pathway: by sequence model
Member: 2-octaprenyl-6-methoxyphenol hydroxylase, gene ubiH (b2907), UniProt P25534, EC 1.14.13.-
  Cofactors: FAD
  Location: Cytoplasm
  Function: Is likely an oxygenase that introduces the hydroxyl group at carbon four of 2-octaprenyl-6-methoxyphenol resulting in the formation of 2-octaprenyl-6-methoxy-1,4-benzoquinol.
Member: 2-octaprenylphenol hydroxylase, gene ubiI (b2906), UniProt P25535, EC 1.14.13.240
  2-all-trans-octaprenylphenol + NADPH + O2 + H(+) = 3-(all-trans-octaprenyl)benzene-1,2-diol + NADP(+) + H2O [RHEA:27790] PMID:23709220
  a 2-(all-trans-polyprenyl)phenol + NADPH + O2 + H(+) = a 3-(all-trans-polyprenyl)benzene-1,2-diol + NADP(+) + H2O [RHEA:55892] PMID:23709220
  Cofactors: FAD
  Location: Cytoplasm
  Function: FAD-dependent monooxygenase required for the aerobic hydroxylation of 2-octaprenylphenol to 2-octaprenyl-6-hydroxy-phenol, the first hydroxylation step in coenzyme Q (ubiquinone) biosynthesis.
  Evidence for the pathway: experimental (PMID:23709220)
Member: Ubiquinone biosynthesis accessory factor UbiJ, gene ubiJ (b3834), UniProt P0ADP7
  Location: Cytoplasm
  Function: Required for ubiquinone (coenzyme Q) biosynthesis under aerobic conditions (PubMed:24142253, PubMed:30686758). Binds hydrophobic ubiquinone biosynthetic intermediates via its SCP2 domain and is essential for the stability of the Ubi complex (PubMed:30686758). May constitute a docking platform where Ubi enzymes assemble and access their SCP2-bound polyprenyl substrates (PubMed:30686758).
  Evidence for the pathway: experimental (PMID:24142253)
Member: Ubiquinone biosynthesis accessory factor UbiK, gene ubiK (b3042), UniProt Q46868
  Location: Cytoplasm
  Function: Required for efficient ubiquinone (coenzyme Q) biosynthesis under aerobic conditions (PubMed:28559279, PubMed:30686758). UbiK is probably an accessory factor of Ubi enzymes and facilitates ubiquinone biosynthesis by acting as an assembly factor, a targeting factor, or both (PubMed:28559279). Dispensable for ubiquinone biosynthesis under anaerobiosis (PubMed:28559279).
  Evidence for the pathway: curator inference (PMID:28559279)
Member: Ubiquinone biosynthesis accessory factor UbiT, gene ubiT (b3157), UniProt P64599
  Function: Required for oxygen-independent ubiquinone (coenzyme Q) biosynthesis (PubMed:31289180). Likely functions as an accessory factor (PubMed:31289180). Plays a key role in both anaerobiosis and aerobiosis conditions, allowing a smooth transition between the two conditions (PubMed:37283518).
  Evidence for the pathway: experimental (PMID:31289180)
Member: Ubiquinone biosynthesis hydroxylase UbiU, gene ubiU (b3158), UniProt P45527, EC 1.97.1.15
  a 2-(all-trans-polyprenyl)phenol + prephenate + A + H(+) => a 3-(all-trans-polyprenyl)benzene-1,2-diol + 3-phenylpyruvate + AH2 + CO2 [RHEA:81671] PMID:38507448
  a 2-methoxy-6-(all-trans-polyprenyl)phenol + prephenate + A + H(+) => a 2-methoxy-6-(all-trans-polyprenyl)benzene-1,4-diol + 3-phenylpyruvate + AH2 + CO2 [RHEA:81679] PMID:38507448
  a 5-methoxy-2-methyl-3-(all-trans-polyprenyl)benzene-1,4-diol + prephenate + A + H(+) => a 3-demethylubiquinol + 3-phenylpyruvate + AH2 + CO2 [RHEA:81687] PMID:38507448
  2-all-trans-octaprenylphenol + prephenate + A + H(+) => 3-(all-trans-octaprenyl)benzene-1,2-diol + 3-phenylpyruvate + AH2 + CO2 [RHEA:81675] PMID:38507448
  2-methoxy-6-(all-trans-octaprenyl)phenol + prephenate + A + H(+) => 2-methoxy-6-(all-trans-octaprenyl)benzene-1,4-diol + 3-phenylpyruvate + AH2 + CO2 [RHEA:81683] PMID:38507448
  5-methoxy-2-methyl-3-(all-trans-octaprenyl)benzene-1,4-diol + prephenate + A + H(+) => 3-demethylubiquinol-8 + 3-phenylpyruvate + AH2 + CO2 [RHEA:81691] PMID:38507448
  Cofactors: [4Fe-4S] cluster
  Function: Component of the UbiUV hydroxylase, which is involved in the oxygen-independent ubiquinone (coenzyme Q) biosynthesis (PubMed:31289180, PubMed:37283518, PubMed:38507448). It catalyzes the three hydroxylation steps, using prephenate as the oxygen donor (PubMed:38507448). UbiUV ensures the production of ubiquinone under a range of O(2) levels, from anaerobiosis to microaerobiosis (PubMed:37283518). The UbiUV-dependent ubiquinone biosynthesis is essential for nitrate respiration and uracil biosynthesis under anaerobiosis (PubMed:37283518). When produced at sufficiently high level, UbiUV can also hydroxylate ubiquinone precursors under aerobic conditions (PubMed:37283518). It contributes, though modestly, to bacterial multiplication in the mouse gut (PubMed:37283518).
  Evidence for the pathway: experimental (PMID:31289180, PMID:37283518, PMID:38507448)
Member: Ubiquinone biosynthesis hydroxylase UbiV, gene ubiV (b3159), UniProt P45475, EC 1.97.1.15
  a 2-(all-trans-polyprenyl)phenol + prephenate + A + H(+) => a 3-(all-trans-polyprenyl)benzene-1,2-diol + 3-phenylpyruvate + AH2 + CO2 [RHEA:81671] PMID:38507448
  a 2-methoxy-6-(all-trans-polyprenyl)phenol + prephenate + A + H(+) => a 2-methoxy-6-(all-trans-polyprenyl)benzene-1,4-diol + 3-phenylpyruvate + AH2 + CO2 [RHEA:81679] PMID:38507448
  a 5-methoxy-2-methyl-3-(all-trans-polyprenyl)benzene-1,4-diol + prephenate + A + H(+) => a 3-demethylubiquinol + 3-phenylpyruvate + AH2 + CO2 [RHEA:81687] PMID:38507448
  2-all-trans-octaprenylphenol + prephenate + A + H(+) => 3-(all-trans-octaprenyl)benzene-1,2-diol + 3-phenylpyruvate + AH2 + CO2 [RHEA:81675] PMID:38507448
  2-methoxy-6-(all-trans-octaprenyl)phenol + prephenate + A + H(+) => 2-methoxy-6-(all-trans-octaprenyl)benzene-1,4-diol + 3-phenylpyruvate + AH2 + CO2 [RHEA:81683] PMID:38507448
  5-methoxy-2-methyl-3-(all-trans-octaprenyl)benzene-1,4-diol + prephenate + A + H(+) => 3-demethylubiquinol-8 + 3-phenylpyruvate + AH2 + CO2 [RHEA:81691] PMID:38507448
  Cofactors: [4Fe-4S] cluster
  Evidence for the pathway: experimental (PMID:31289180, PMID:37283518, PMID:38507448)
Regulator: Probable protein kinase UbiB, gene ubiB (b3835), UniProt P0A6A0, EC 2.7.-.-
  Location: Cell inner membrane; Multi-pass membrane protein
  Function: Is probably a protein kinase regulator of UbiI activity which is involved in aerobic coenzyme Q (ubiquinone) biosynthesis.

Pathway: ubiquinone biosynthesis (cofactor biosynthesis) in Escherichia coli (strain K12).
